Relations of Homo sapiens CFAP107 in Comparative Toxicogenomics Database, through Pathway Commons

CFAP107 is affected by 4,4'-sulfonyldiphenol [PMID 31601247]; Resveratrol [PMID 23557933]; benzo[a]pyrene [PMID 27901495]; bisphenol A [PMID 31601247]; cisplatin [PMID 27392435]; clothianidin [PMID 31626844]; ethyl methanesulfonate [PMID 23649840]; ethylparaben [PMID 37690743]; formaldehyde [PMID 23649840]; fulvestrant [PMID 31601247]; methyl methanesulfonate [PMID 23649840].